Chemical structures (Panel A) of decursin (D), decursinol angelate (DA) and decursinol (DOH), and likely metabolic pathway (Panel B) of D and DA based on rodent data and human studies in vitro and in vivo
Prostate Cancer Xenograft Inhibitory Activity and Pharmacokinetics of Decursinol, a Metabolite of Angelica Gigas Pyranocoumarins, in Mouse Models. Wei Wu, et al. Am J Chin Med. 2017;45(8):1773-1792. PMC6800172, F1

Chemical structures (Panel A) of decursin (D), decursinol angelate (DA) and decursinol (DOH), and likely metabolic pathway (Panel B) of D and DA based on rodent data and human studies in vitro and in vivo. CYP, cytochrome p450. CES-2, carboxyesterase-2.

Possible Homo sapiens genes, matched automatically to the figure's text: CYP2C19, CYP3A4, CES2
